Reaction: NADH (MNXM10) + 2 H(+) (MNXM1) + a [pyruvate dehydrogenase E2 protein] N6-lipoyl-L-lysine (MNXM9070) = Oxo-glutarate-dehydrogenase-DH-lipoyl (MNXM727566) + NAD(+) (MNXM8)
Mass and charge balanced.
Compounds:
- NADH (MNXM10; chebi:57945), C21H27N7O14P2, charge -2, SMILES NC(=O)C1=CN([C@@H]2O[C@H](COP(=O)([O-])OP(=O)([O-])OC[C@H]3O[C@@H](N4C=NC5=C4N=CN=C5N)[C@H](O)[C@@H]3O)[C@@H](O)[C@H]2O)C=CC1
- H(+) (MNXM1; mnx:PROTON), H, charge 1, SMILES [H+]
- a [pyruvate dehydrogenase E2 protein] N6-lipoyl-L-lysine (MNXM9070; metacycM:Pyruvate-dehydrogenase-lipoate), C15H26N2O2S2*2, charge 0, SMILES [*]CC(=O)C(CCCCNC(=O)CCCC[C@H]1CCSS1)N[*]
- Oxo-glutarate-dehydrogenase-DH-lipoyl (MNXM727566; seedM:cpd27764), C15H29N2O2S2*2, charge 1, SMILES [*]CC(=O)[C@H](CCCCNC(=O)CCCCC(S)CCS)[NH2+][*]
- NAD(+) (MNXM8; chebi:57540), C21H26N7O14P2, charge -1, SMILES NC(=O)C1=CC=C[N+]([C@@H]2O[C@H](COP(=O)([O-])OP(=O)([O-])OC[C@H]3O[C@@H](N4C=NC5=C4N=CN=C5N)[C@H](O)[C@@H]3O)[C@@H](O)[C@H]2O)=C1

The same reaction in each source database:
- ModelSEED: NAD + Oxo-glutarate-dehydrogenase-DH-lipoyl = NADH + H+ + Pyruvate-dehydrogenase-lipoate

Names: 1.8.1.4-RXN.c.araexp.Oxo-glutarate-dehydrogenase-DH-lipoyl_Pyruvate-dehydrogenase-lipoate; dihydrolipoyl dehydrogenase
EC numbers: 1.8.1.4 (dihydrolipoyl dehydrogenase)
Source identifiers: ModelSEED rxn37656
MetaNetX MNXR182431
